EC 5.5.1.17: (S)-beta-macrocarpene synthase

Reaction catalysed:
- (S)-beta-bisabolene = (S)-beta-macrocarpene
Class: Isomerases (EC 5.-.-.-) > Intramolecular lyases (EC 5.5.-.-) > Intramolecular lyases (EC 5.5.1.-)
Rhea reactions: (S)-beta-bisabolene = (S)-beta-macrocarpene (RHEA:28282)
Cofactors recorded on its proteins: Mg(2+) (2), Mn(2+) (2)
Pathways recorded on its proteins:
- Secondary metabolite biosynthesis; terpenoid biosynthesis (2)

Swiss-Prot proteins (2 in 1 organisms):
- Zea mays (Maize): TPS11 (Q1EG72), TPS6 (Q5GJ60)
